Kinetic measurements of one enzymatic reaction
Triticum aestivum: 2',3'-cyclic-nucleotide 3'-phosphodiesterase (EC 3.1.4.37). Source: Purification and characterization of wheat germ 2',3'-cyclic nucleotide 3'-phosphodiesterase (PMID 3654600).
  - forward direction; tissue germ; rate law Michaelis-Menten; pH 7, 30 °C; concentration(2',3'-Cyclic UMP) 0.0007 to 0.0125 M, Km(2',3'-Cyclic UMP) 0.0253 ± 0.0066 M, Vmax 0.01003 ± 0.002167 mol s^-1 g^-1

Reaction: H2O + 2',3'-Cyclic UMP <-> Uridine 2'-phosphate (SABIO-RK)